A KEGG ortholog group

Functional classification:
- KEGG Orthology (KO) > Brite Hierarchies > Protein families: signaling and cellular processes > Transporters
- KEGG Orthology (KO) > Brite Hierarchies > Protein families: signaling and cellular processes > Antimicrobial resistance genes
- Transporters > Major facilitator superfamily (MFS) > Drug transporters > Drug:H+ antiporter-2 (14 spanner) (DHA2) family
- Antimicrobial resistance genes > Gene variants > Tetracycline resistance genes > Transporters

Name of this ortholog: MFS transporter, DHA2 family, tetracycline/oxytetracycline resistance protein
KEGG ortholog K19542
Symbol: otrB, tcr

Cross-references:
- COG: COG2814
- TC: 2.A.1.3.29

References:
- McMurry LM and Levy SB. Revised sequence of OtrB (tet347) tetracycline efflux protein from Streptomyces rimosus. Antimicrob Agents Chemother 42:3050 (1998) PMID:9867793
- Dairi T et al. A self-defense gene homologous to tetracycline effluxing gene essential for antibiotic production in Streptomyces aureofaciens. Biosci Biotechnol Biochem 59:1835-41 (1995) PMID:8534971
